Klf3: innate immunity interactions
Curated in InnateDB. Organism: Mus musculus.

Klf3 interacts with Cebpa (physical association; Cebpa dna). chromatin immunoprecipitation assay, fibroblast, embryonic fibroblast cell line, PMID 18391014